EC 3.2.2.22: rRNA N-glycosylase (BRENDA) (part 2 of 11)
Reaction: hydrolysis of the N-glycosylic bond at A-4324 in 28S rRNA from rat ribosomes
Substrates and products in Ricinus communis: sarcin/ricin domains of Rattus norvegicus 28S rRNA + H2O -> ? [Tan 2009]; RTA catalyzes adenosine depurination of 28S rRNA to inhibit protein synthesis, substrate binding structure, overview [Ho 2009]; 28S rRNA + H2O -> ? (the protein removes a specific adenine residue from the ribosomal RNA inducing the block of protein synthesis by inhibiting the binding of the elongation factor 2) [Giansanti 2010]; the flexibility of the alpha-helix is responsible for controlling the depurination activity of ricin and determining the extent of protein synthesis inhibition [Dai 2011]
Metals and ions in Ricinus communis: Mg2+ (activates) [Hartley 2004]; NH4+ (activates) [Hartley 2004]; Mg2+ [Marsden 2004a]
Activators (+) in Ricinus communis: comparison of binding properties of ricin B chain toward different mono- and disaccharide ligands, calculation of free energies of binding and analysis of epimeric specificity of the protein [Ganguly 2006]; study on binding of a biantennary oligosaccharide to ricin B chain. Ricin binds the oligosaccharide strongly through both its first and second binding sites, binding is enthalpically favourable and compensating for the unfavourable entropic contribution [Ganguly 2007]; depurination shows strong salt sensitivity, mechanism of electrostatically facilitatetd ribosome targeting [Korennykh 2007]
Inhibitors (-) in Ricinus communis: competitive inhibition of ricin A-chain with pyrrolidine mimics of the oxacarbenium ion transition state [Roday 2004]; brefeldin A (inhibits interleukin-8 induction by the enzymethrough inhibition of the toxin transport from Golgi to the cytosol, overview) [Yamasaki 2004]; lactose (inhibition of cell toxicity) [Yamasaki 2004]; no inhibition of cell toxicity by Gb4- and Gb3-liposomes, and sucrose [Yamasaki 2004]; construction of a recombinant human antibody rVHPT specifically recognizing the ricin A chain CDR3 loop using computer-aided rational design, three-dimensional binding structure with ricin A chain, molecular modeling, the antibody competitively inhibits ricin A chain activity and cytotoxicity, overview [Wang 2006b]; dithiothreitol (20 mM, 74% residual activity) [Keener 2006]; HCl (20 mM, 38% residual activity) [Keener 2006]; KCl (20 mM, 79% residual activity) [Keener 2006]; MgCl2 (10 mM, 65% residual activity) [Keener 2006]; NaCl (20 mM, 90% residual activity) [Keener 2006]; NaOH (20 mM, 41% residual activity) [Keener 2006]; 8-vinyl-2'-deoxyadenosine containing 10-mer stem-tetraloop RNA (i.e. 8VdA-10, active site analogue, no substrate. Role of residue R180 in oxacarbenium ion destabilization, adenine is released from a second site within the molecule) [Roday 2007]; construction of a chimeric antibody using variable region genes of anti-ricin monoclonal antibody 4C13 which can neutralize the toxicitiy of ricin, and human constant region genes. The chimeric antibody blocks ricin-induced cytotoxicity to SP2/0 cells [Wang 2007b]; 7-[3-fluoro-4-aminophenyl-(4-(2-pyridin-2-yl-5,6-dihydro-4H-pyrrolo[1,2-]pyrazol-3-yl))]-quinoline, i.e. DHP-2, a zipper sterile-alpha-motif kinase-specific inhibitor, blocks the SAP kinase activation induced by ricin or Shiga toxin, but is not inhibitory to the toxins [Jandhyala 2008]; CGCG-(N-benzyl-aza-ribosyl)-GAGCG [Sturm 2007]; cyclic dG-(N-benzyl-aza-deoxyribosyl)-dGd-N-benzyl-aza-deoxyribose [Sturm 2007]; cyclic dG-(N-benzyl-aza-deoxyribosyl)-dGdA [Sturm 2007]; cyclic G-(N-benzyl-aza-ribosyl)-GA [Sturm 2007]; beta-methyl galactoside (50% inhibition of ricin binding to immobilized asialofetuin in ELIZA-type assay at 1.78 mM, 50% inhibition in ricin cytotoxicity at 6.7 mM) [Dawson 2006]; beta-methyl lactoside (50% inhibition of ricin binding to immobilized asialofetuin in ELIZA-type assay at 0.55 mM, 50% inhibition in ricin cytotoxicity at 4.0 mM) [Dawson 2006]; D-galactose (50% inhibition of ricin binding to immobilized asialofetuin in ELIZA-type assay at 1.39 mM, 50% inhibition in ricin cytotoxicity at 65 mM) [Dawson 2006]
Inhibitors (-) in Ricinus communis: lactose (50% inhibition of ricin binding to immobilized asialofetuin in ELIZA-type assay at 0.74 mM, 50% inhibition in ricin cytotoxicity at 9.6 mM) [Dawson 2006]; coupling of galactose to the surface of dendrimers does not result in synergistic interactions [Dawson 2006]; depurination shows strong salt sensitivity, mechanism of electrostatically facilitatetd ribosome targeting [Korennykh 2007]; ((5-(2-amino-4,6-dihydroxy-5-pyrimidinyl)pentanoyl)amino)acetic acid [Bai 2009]; 2-amino-1,4-dihydro-6-hydroxy-4-oxo-5-pyrimidinepentanoic acid [Bai 2009]; 2-amino-1,4-dihydro-6-hydroxy-4-oxo-a-phenyl-pyrimidinepentanoic acid (PPA) [Bai 2009]; 4-(3-(2-amino-1,4-dihydro-6-hydroxy-4-oxo-5-pyrimidinyl)propyl)-benzoic acid (PBA) [Bai 2009]; Triton X-100 (inhibits at 0.1-0.5%) [Melchior 2010]; Tween-80 (inhibits at 0.1-0.5%) [Melchior 2010]; 9-deazaadenine-9-methylene-N-hydroxypyrrolidine (transition state analogue inhibitors contraining 9-deazaadenine-9-methylene-N-hydroxypyrrolidine. The tight-binding inhibitors mimic the sarcin-ricin recognition loop of 28S rRNA and the dissociative ribocation transition state established for RTA catalysis. RTA has a unique purine-binding geometry with quadruple pi-stacking interactions between adjacent adenine and guanine bases and 2 conserved tyrosines. An arginine at one end of the pi-stack provides cationic polarization and enhanced leaving group ability to the susceptible adenine. Inhibition mechanism, overview) [Ho 2009]; (E)-3-(5-methylfuran-2-yl)-N-(1,2,3,4-tetrahydronaphthalen-1-yl)prop-2-enamide (CID 16271106, a group III compound, dose-dependent inhibition of ricin activity, mildly or moderately cytotoxic) [Wahome 2010]; 2-methylsulfonyl-1-(naphthalen-1-ylmethyl)benzimidazole (CID 18576762, a group III compound, dose-dependent inhibition of ricin activity, mildly or moderately cytotoxic) [Wahome 2010]; 4,6-bis(propan-2-ylamino)-1,3,5-triazine-2-carbonitrile (CID 644401, a group III compound, dose-dependent inhibition of ricin activity, mildly or moderately cytotoxic) [Wahome 2010]; brefeldin A (shows significant anti-ricin activity) [Wahome 2010]; gliotoxin (shows significant anti-ricin activity) [Wahome 2010]; methyl 2-[(5E)-5-[[5-(azepan-1-yl)furan-2-yl]methylidene]-2,4-dioxo-1,3-thiazolidin-3-yl]propanoate (CID 5737931, a group III compound, dose-dependent inhibition of ricin activity, mildly or moderately cytotoxic) [Wahome 2010]; group I small-molecule compounds demonstrate relatively low ricin inhibitory activity and cytotoxicity, group II small-molecules consists of compounds that show relatively high ricin inhibitory activity at low concentrations, but high cytotoxicity [Wahome 2010]
Inhibitors (-) in Ricinus communis: N-cyclohexyl-N-[(4-fluorophenyl)methyl]-2-(4H-1,2,4-triazol-3-ylsulfanyl)acetamide (CID 7531223) [Wahome 2010]; Thiostrepton (shows significant anti-ricin activity) [Wahome 2010]; TPCK (shows significant anti-ricin activity) [Wahome 2010]; 2-amino-4-oxo-3,4-dihydro-pteridine 7-carbohydrazide (35% inhibition at 0.5 mM) [Pruet 2011]; 7-acetylpterin (20% inhibition at 0.5 mM) [Pruet 2011]; 7-carboxypterin [Pruet 2011]; 7-propionylpterin [Pruet 2011]; not inhibited by 7-carbamoylpterin, N-(3,4,5-trimethoxybenzyl)-7-carbamoylpterin, and 7-(p-methoxybenzoyl)pterin [Pruet 2011]; N-(2-(phenylamino) ethyl)-7-carbamoylpterin [Pruet 2011]; N-(4-fluorobenzyl)-7-carbamoylpterin [Pruet 2011]; N-(furanylmethyl)-7-carbamoylpterin [Pruet 2011]; N-(methylamino pyridinyl)-7-carbamoylpterin [Pruet 2011]; N-methyl-7-carbamoylpterin [Pruet 2011]; milk (competitively inhibits the biological activity of 1 ng/ml ricin. Milk does not inhibit ricin at concentrations of 10 or 100 ng/ml) [Rasooly 2012]; 2,2-dimethyl-4-[(E)-2-phenylethenyl]-2,3-dihydro-1H-1,5-benzodiazepine [Barbier 2012]; 2-(methylsulfonyl)-1-(naphthalen-1-ylmethyl)-1H-benzimidazole [Barbier 2012]; 2-[(E)-[(5-methylthiophen-2-yl)methylidene]amino]-N-phenylbenzamide [Barbier 2012]; 4,6-bis(propan-2-ylamino)-1,3,5-triazine-2-carbonitrile [Barbier 2012]; 4-bromo-2-[6-[(2,6-dimethylphenyl)amino]-3H-imidazo[1,2-b][1,2,4]triazol-5-yl]phenol [Barbier 2012]; 7-bromo-5-phenyl-4-propanoyl-1,3,4,5-tetrahydro-2H-1,4-benzodiazepin-2-one [Barbier 2012]; brefeldin A [Barbier 2012]; Exo2 [Barbier 2012]; golgicide A [Barbier 2012]; ilimaquinone [Barbier 2012]; LG186 [Barbier 2012]; methyl 2-[(5E)-5-[[5-(azepan-1-yl)furan-2-yl]methylidene]-2,4-dioxo-1,3-thiazolidin-3-yl]propanoate [Barbier 2012]
Ki in Ricinus communis: thermodynamics and kinetics of catayltic subunit inhibition with pyrrolidine mimics of the oxacarbenium ion transition state [Roday 2004]; 0.0024 mM for 8-vinyl-2'-deoxyadenosine containing 10-mer stem-tetraloop RNA (37°C, pH 4.0) [Roday 2007]; 0.00007 mM for cyclic G-(N-benzyl-aza-ribosyl)-GA (37°C, pH 4.0) [Sturm 2007]; 0.000099 mM for CGCG-(N-benzyl-aza-ribosyl)-GAGCG (37°C, pH 4.0) [Sturm 2007]; 0.0013 mM for cyclic dG-(N-benzyl-aza-deoxyribosyl)-dGd-N-benzyl-aza-deoxyribose (37°C, pH 4.0) [Sturm 2007]; 0.0027 mM for cyclic dG-(N-benzyl-aza-deoxyribosyl)-dGdA (37°C, pH 4.0) [Sturm 2007]
IC50 in Ricinus communis: for 2-amino-1,4-dihydro-6-hydroxy-4-oxo-a-phenyl-pyrimidinepentanoic acid (> 1 mM) [Bai 2009]; for 2-amino-1,4-dihydro-6-hydroxy-4-oxo-5-pyrimidinepentanoic acid (> 3 mM) [Bai 2009]; 0.27 mM for 4-(3-(2-amino-1,4-dihydro-6-hydroxy-4-oxo-5-pyrimidinyl)propyl)-benzoic acid (30°C) [Bai 2009]; 2 mM for ((5-(2-amino-4,6-dihydroxy-5-pyrimidinyl)pentanoyl)amino)acetic acid [Bai 2009]; 0.25 mM for N-cyclohexyl-N-[(4-fluorophenyl)methyl]-2-(4H-1,2,4-triazol-3-ylsulfanyl)acetamide [Wahome 2010]; 0.2 mM for 7-carboxypterin (in 100 mM HEPES pH 7.5, 125 mM NaCl, at 25°C) [Pruet 2011]; 0.2 mM for N-(2-(phenylamino) ethyl)-7-carbamoylpterin (in 100 mM HEPES pH 7.5, 125 mM NaCl, at 25°C) [Pruet 2011]; 0.4 mM for N-(furanylmethyl)-7-carbamoylpterin (in 100 mM HEPES pH 7.5, 125 mM NaCl, at 25°C) [Pruet 2011]; 0.5 mM for N-(methylamino pyridinyl)-7-carbamoylpterin (in 100 mM HEPES pH 7.5, 125 mM NaCl, at 25°C) [Pruet 2011]; 0.6 mM for N-(4-fluorobenzyl)-7-carbamoylpterin (in 100 mM HEPES pH 7.5, 125 mM NaCl, at 25°C) [Pruet 2011]; 0.7 mM for 7-propionylpterin (in 100 mM HEPES pH 7.5, 125 mM NaCl, at 25°C) [Pruet 2011]; 1.6 mM for N-methyl-7-carbamoylpterin (in 100 mM HEPES pH 7.5, 125 mM NaCl, at 25°C) [Pruet 2011]
KM in Ricinus communis: 0.0026 mM for rRNA (pH 7.6, 37°C, rat liver 80S ribosome) [Endo 1988a, Endo 1988b]; 0.0033 mM for rRNA (pH 7.6, 37°C, Escherichia coli naked 23 S rRNA) [Endo 1988a]; 0.0058 mM for rRNA (pH 7.6, 37°C, rat liver naked 28 S rRNA) [Endo 1988a, Endo 1988b]; kinetics with RNA, DNA, and hybrid stem-loop substrates, overview [Amukele 2004]; 0.0007 mM for 5'-G1C2G3C4dG5A6G7A8G9C10G11C12-3' (37°C) [Amukele 2004]; 0.0009 mM for 5'-G1C2G3C4G5A6dG7A8G9C10G11C12-3' (37°C) [Amukele 2004]; 0.0018 mM for 5'-G1C2G3C4dG5A6G7dA8G9C10G11C12-3' (37°C) [Amukele 2004]; 0.0027 mM for 5'-G1C2G3C4G5A6G7A8G9C10G11C12-3' (37°C) [Amukele 2004]; 0.0029 mM for 5'-G1C2G3C4mG5A6G7A8G9C10G11C12-3' (37°C) [Amukele 2004]; 0.005 mM for 5'-dG1dC2dG3dC4dG5dA6dG7A8dG9dC10dG11dC12-3' (37°C) [Amukele 2004]; 0.0057 mM for 5'-G1C2G3C4G5A6G7dA8G9C10G11C12-3' (37°C) [Amukele 2004]; 0.0063 mM for 5'-G1C2G3C4G5A6mG7A8G9C10G11C12-3' (37°C) [Amukele 2004]; 0.0094 mM for 5'-dG1dC2dG3dC4G5dA6dG7dA8dG9dC10dG11dC12-3' (37°C) [Amukele 2004]; 0.0097 mM for 5'-G1C2G3C4G5A6G7mA8G9C10G11C12-3' (37°C) [Amukele 2004]; 0.01 mM for 5'-dG1dC2dG3dC4dG5A6dG7dA8dG9dC10dG11dC12-3' (37°C) [Amukele 2004]; 0.0152 mM for 5'-dG1dC2dG3dC4dG5dA6G7dA8dG9dC10dG11dC12-3' (37°C) [Amukele 2004]; 0.032 mM for 5'-G1C2G3C4G5dA6G7A8G9C10G11C12-3' (37°C) [Amukele 2004]; 0.1 mM for 5'-G1C2G3C4dG5A6dG7A8G9C10G11C12-3' (37°C) [Amukele 2004]; 0.3 mM for 5'-G1C2G3C4G5mA6G7A8G9C10G11C12-3' (37°C) [Amukele 2004]; kinetics [Roday 2004, Sturm 2009a, Tan 2009]; kinetics of ricin A-chain with stem-loop and unstructured DNA substrates, overview [Amukele 2005]; 0.0026 mM for 28S rRNA within the native ribosome [Hartley 2004]; 0.0058 mM for naked 28S rRNA [Hartley 2004]; 0.0084 mM for dGdCdGdCdGdAdGdAdGdCdGdC (pH 4.0, 37°C) [Sturm 2007]; 0.038 mM for cyclic GdAGA (pH 4.0, 37°C) [Sturm 2007]; 0.039 mM for cyclic dG-(N-benzyl-aza-deoxyribosyl)-dGdA (pH 4.0, 37°C) [Sturm 2007]; 0.046 mM for cyclic phosphorothioyl dGdAdGdA (pH 4.0, 37°C) [Sturm 2007]; 0.065 mM for GdAGA (pH 4.0, 37°C) [Sturm 2007]; 0.097 mM for cyclic dGdAdGdA (pH 4.0, 37°C) [Sturm 2007]; 0.112 mM for dGdAdGdA (pH 4.0, 37°C) [Sturm 2007]; 0.0026 mM for rRNA (ricin A chain, 37°C, presence of 50 mM KCl, 1 mM MgCl2) [Korennykh 2007]; 0.00006 mM for yeast 60S rRNA (pH 4.0) [Sturm 2009a]; 0.0001 mM for rabbit reticulocyte 80S rRNA (pH 4.0) [Sturm 2009a]; 0.0022 mM for stem-loop substrate A-10 (pH 4.0) [Sturm 2009a]; 0.0103 mM for A-14 2-dA stem-loop RNA/DNA hybrid (pH 4.0) [Sturm 2009a]
KM in Ricinus communis: 0.00457 mM for sarcin/ricin domains of Rattus norvegicus 28S rRNA (pH 5.0) [Tan 2009]; 0.00464 mM for sarcin/ricin domains of Escherichia coli 23S rRNA (pH 5.0) [Tan 2009]
kcat in Ricinus communis: 0.000333 s-1 for rRNA (pH 7.6, 37°C, rat liver naked 28 S rRNA) [Endo 1988a]; 0.0005 s-1 for rRNA (pH 7.6, 37°C, Escherichia coli naked 23 S rRNA) [Endo 1988a]; 29.6 s-1 for rRNA (pH 7.6, 37°C, rat liver 80S ribosome) [Endo 1988a]; 29.6 s-1 for rRNA [Endo 1988b]; 0.0007 s-1 for 5'-G1C2G3C4dG5A6dG7A8G9C10G11C12-3' (37°C) [Amukele 2004]; 0.001 s-1 for 5'-G1C2G3C4mG5A6G7A8G9C10G11C12-3' (37°C) [Amukele 2004]; 0.0015 s-1 for 5'-dG1dC2dG3dC4dG5dA6G7dA8dG9dC10dG11dC12-3' (37°C) [Amukele 2004]; 0.0038 s-1 for 5'-dG1dC2dG3dC4G5dA6dG7dA8dG9dC10dG11dC12-3' (37°C) [Amukele 2004]; 0.005 s-1 for 5'-G1C2G3C4dG5A6G7A8G9C10G11C12-3' (37°C) [Amukele 2004]; 0.005 s-1 for 5'-G1C2G3C4G5A6mG7A8G9C10G11C12-3' (37°C) [Amukele 2004]; 0.0083 s-1 for 5'-dG1dC2dG3dC4dG5A6dG7dA8dG9dC10dG11dC12-3' (37°C) [Amukele 2004]; 0.01 s-1 for 5'-G1C2G3C4dG5A6G7dA8G9C10G11C12-3' (37°C) [Amukele 2004]; 0.011 s-1 for 5'-G1C2G3C4G5A6dG7A8G9C10G11C12-3' (37°C) [Amukele 2004]; 0.015 s-1 for 5'-dG1dC2dG3dC4dG5dA6dG7A8dG9dC10dG11dC12-3' (37°C) [Amukele 2004]; 0.055 s-1 for 5'-G1C2G3C4G5A6G7dA8G9C10G11C12-3' (37°C) [Amukele 2004]; 0.07 s-1 for 5'-G1C2G3C4G5mA6G7A8G9C10G11C12-3' (37°C) [Amukele 2004]; 0.085 s-1 for 5'-G1C2G3C4G5A6G7mA8G9C10G11C12-3' (37°C) [Amukele 2004]; 1.68 s-1 for 5'-G1C2G3C4G5A6G7A8G9C10G11C12-3' (37°C) [Amukele 2004]; 27.67 s-1 for 5'-G1C2G3C4G5dA6G7A8G9C10G11C12-3' (37°C) [Amukele 2004]; 0.003 s-1 for GdAGA (pH 4.0, 37°C) [Sturm 2007]; 0.0045 s-1 for dGdAdGdA (pH 4.0, 37°C) [Sturm 2007]; 0.0083 s-1 for dGdCdGdCdGdAdGdAdGdCdGdC (pH 4.0, 37°C) [Sturm 2007]; 0.018 s-1 for cyclic dG-(N-benzyl-aza-deoxyribosyl)-dGdA (pH 4.0, 37°C) [Sturm 2007]; 0.018 s-1 for cyclic GdAGA (pH 4.0, 37°C) [Sturm 2007]; 0.108 s-1 for cyclic dGdAdGdA (pH 4.0, 37°C) [Sturm 2007]; 0.15 s-1 for cyclic phosphorothioyl dGdAdGdA (pH 4.0, 37°C) [Sturm 2007]; 29.6 s-1 for rRNA (ricin A chain, 37°C, presence of 50 mM KCl, 1 mM MgCl2) [Korennykh 2007]; 0.078 s-1 for stem-loop substrate A-10 (pH 4.0) [Sturm 2009a]; 18.5 s-1 for A-14 2-dA stem-loop RNA/DNA hybrid (pH 4.0) [Sturm 2009a]; 0.0012 s-1 for sarcin/ricin domains of Escherichia coli 23S rRNA (pH 5.0) [Tan 2009]; 0.0018 s-1 for sarcin/ricin domains of Rattus norvegicus 28S rRNA (pH 5.0) [Tan 2009]
kcat/KM in Ricinus communis: catalysis of 80S ribosome by RTA approaches the diffusion rate limit for enzymatic reactions [Sturm 2009a]
Specific activity in Ricinus communis: protein synthesis inhibition and cytotoxicity of wild-type and mutant ricin A chains, overview [Marsden 2004b]; 80% inhibition of protein synthesis in rabbit reticulocyte luciferase control RNA assay with 0.2 nM RTA [Bai 2009]
Function in Ricinus communis: malfunction (the enzyme causes inhibition of protein synthesis by loss of elongation factor binding resulting in cell death) [Sturm 2009a]; physiological function (ricin is highly toxic as it contains, in addition to the enzymatically active A chain, a second B chain that binds to galactose-containing surface molecules mediating endocytosis of the RIP) [Arfilli 2010]; physiological function (ricin induces the expression of unfolded protein response genes, the (protein kinase RNA-activated)-like endoplasmic reticulum kinase branch of the unfolded protein response, and activates the activating transcription factor 6 pathway of the unfolded protein response, but not the inositol-requiring protein 1 branch) [Horrix 2011]
Localisation in Ricinus communis: extracellular (the enzyme enters target cells via its cell surface receptor) [Yamasaki 2004]; vacuole (protein storage vacuole) [Hartley 2004]; endoplasmic reticulum (stably membrane-bound at 37°C, even under sodium carbonate treatment at pH 11.5, extractable at 20°C) [Mayerhofer 2009]
Source tissue in Ricinus communis: seed [Zhang 2001, Honjo 2002, Wang 2006a, Amukele 2005, Yamasaki 2004, Sestili 2005, Wang 2006b, Stirpe 2004, Tang 2006, Chakravartula 2008, Tan 2009, Ho 2009, Arfilli 2010, Pruet 2011, Au 2014, Schieltz 2015, Barbier 2012]; commercial preparation (ricin A-chain) [Roday 2004]; endosperm (accumulation in protein storage vacuoles) [Hartley 2004]; seed (accumulation in protein storage vacuoles) [Hartley 2004]; seed (bean) [Keener 2008]; commercial preparation [Melchior 2010, Sturm 2009a]; endosperm [Giansanti 2010]
Post-translational modification in Ricinus communis: glycoprotein [Hartley 2004, Giansanti 2010]; proteolytic modification (cleavage of the single precursor protein into subunit A and B) [Hartley 2004]; proteolytic modification (removal of the signal peptide of ricin precursor generates proricin in which the mature A- and B-chains are joined by an intervening propeptide and a 9-residue propeptide persists at the N terminus. The N-terminal propeptide of proricin acts as a nonspecific spacer to ensure efficient ER import and glycosylation. The propeptide does not influence catalytic activity per se or the vacuolar targeting of proricin or the rate of retrotranslocation/degradation of A-chain in the cytosol) [Jolliffe 2006]; temperature induced major structural rearrangements of endoplasmic reticulum membrane-bound toxin at 37°C: loss of helical content, increase of beta sheets, C-terminus moves closer to membrane surface, insertion into the bilayer [Mayerhofer 2009]
Variants in Ricinus communis: construction of a chimeric enzyme consisting of the A-chain of cinnamomin and the B-chain of ricin or vice versa, the enzyme possessing the cinnamomin B-chain shows lower cytotoxic effects, while the catalytic activity of the A-chains is similar, overview [Wang 2006a]; a GST-tagged chimeric pentameric mutant enzyme comprising parts of ricin and of Shiga toxin shows no RNA N-glycosidase activity [Yamasaki 2004]; D75A (site-directed mutagenesis of the RTA residue, the mutant RTA shows very low expression levels so that purification to homogeneity is not achieved) [Marsden 2004a]; D75N (site-directed mutagenesis of the RTA residue, the mutant RTA shows very low expression levels so that purification to homogeneity is not achieved) [Marsden 2004a]; D75S (site-directed mutagenesis of the RTA residue, the mutant RTA shows very low expression levels so that purification to homogeneity is not achieved) [Marsden 2004a]; N122A (site-directed mutagenesis of the RTA residue, 37.5fold reduced activity compared to the wild-type RTA, the reconstituted enzyme comprising RTB and N122A RTA shows about 30fold reduced cytotoxicity compared to the wild-type enzyme) [Marsden 2004a]; N78S (site-directed mutagenesis of the RTA residue, less than 2fold reduced activity compared to the wild-type RTA, the reconstituted enzyme comprising RTB and N78S RTA shows about 2fold reduced cytotoxicity compared to the wild-type enzyme) [Marsden 2004a]; R134A (site-directed mutagenesis of the RTA residue, the expression of the recombinant mutant is abolished, R134 probably plays a structural role) [Marsden 2004a]; R134Q (site-directed mutagenesis of the RTA residue, the expression of the recombinant mutant is abolished, R134 probably plays a structural role) [Marsden 2004a]; R213A (site-directed mutagenesis of the RTA residue, the mutant RTA shows unaltered structure, but 10fold reduced activity compared to the wild-type RTA) [Marsden 2004a]; R213D (site-directed mutagenesis of the RTA residue, the mutant RTA shows unaltered structure, but 2fold reduced activity compared to the wild-type RTA) [Marsden 2004a]; R258A (site-directed mutagenesis of the RTA residue, similar activity compared to the wild-type RTA) [Marsden 2004a]; R258D (site-directed mutagenesis of the RTA residue, slightly reduced activity compared to the wild-type RTA) [Marsden 2004a]; R48A (site-directed mutagenesis of the RTA residue, slightly reduced activity compared to the wild-type RTA) [Marsden 2004a]
Variants in Ricinus communis: construction of mutant ricin A chains by insertional mutagenesis, the mutants possessing the specific 25-residue inserted internal peptide, derived from maize proRIP, show about 300fold reduced catalytic activity [Marsden 2004b]; isolation of mutants in ricin A chain inable to kill yeast cells when expressed in Saccharomyces cerevisiae. Several of the mutants depurinate ribosomes and inhibit translation to the same extent as wild-type, but cells expressing these mutants do not display hallmarks of apoptosis [Li 2007]; P250L/A253V (mutant of ricin A chain, catalytically inactive, not cytotoxic in yeast) [Li 2007]; P95L/E145K (mutant of ricin A chain, catalytically active but not cytotoxic in yeast) [Li 2007]; S215F (mutant of ricin A chain, catalytically active but not cytotoxic in yeast) [Li 2007]; E177K (mutant in ricin A chain that retains some catalytic activity but does not kill yeast cells when expresed in Saccharomyces cerevisiae. Contrary to wild-type, mutant is not able to inhibit activation of unfolded protein response) [Parikh 2008]; V76M/Y80A (disruption of vascular leak syndrome-inducing site and of ribotoxic site. Injection i.m. into mice protects them against a ricin challenge of 10 LD50s. Injection into humans shows that the mutant is safe and elicits ricin-neutralizing antibodies in five of five individuals in the high-dose group) [Vitetta 2006]; E177K (inactive) [Chiou 2008]; C171A (does not infer with enzymatic depurination activity, leaving C259 as docking station for the fluorescence dye, which changes its emission properties upon change from aqueous to hydrophobic (membrane) environment, C259 is reduced in the lumen of the endoplasmic reticulum) [Mayerhofer 2009]; E177D/C259S/I249C (residues 249 and 259 show membrane- and temperature-induced structural transition, meaning that the residues are exposed to the bilayer interior, both labeled with N,N'-dimethyl-N-(iodoacetyl)-N'-(7-nitrobenz-2-oxa-1,3-diazol-4-yl)ethylenediamine) [Mayerhofer 2009]; K4R/C171A/E177D/K239R/E135K (no temperature-induced change, meaning that residue 135 is bound within the membrane right away, labeled with succinimidyl 6-(N-(7-nitrobenz-2-oxa-1,3-diazol-4-yl)amino)hexanoate) [Mayerhofer 2009]; K4R/C171A/E177D/K239R/E61K (no temperature-induced change, meaning that residue 61 is bound within the membrane right away, labeled with succinimidyl 6-(N-(7-nitrobenz-2-oxa-1,3-diazol-4-yl)amino)hexanoate) [Mayerhofer 2009]; K4R/C171A/E177D/K239R/Q128K (no temperature-induced change, meaning that residue 128 is bound within the membrane right away, labeled with succinimidyl 6-(N-(7-nitrobenz-2-oxa-1,3-diazol-4-yl)amino)hexanoate) [Mayerhofer 2009]
Variants in Ricinus communis: K4R/C171A/E177D/K239R/Q98K (no temperature-induced change, meaning that residue 98 is bound within the membrane right away, labeled with succinimidyl 6-(N-(7-nitrobenz-2-oxa-1,3-diazol-4-yl)amino)hexanoate) [Mayerhofer 2009]; K4R/C171A/E177D/K239R/R114K (no temperature-induced change, meaning that residue 114 is bound within the membrane right away, labeled with succinimidyl 6-(N-(7-nitrobenz-2-oxa-1,3-diazol-4-yl)amino)hexanoate) [Mayerhofer 2009]; K4R/C171A/E177D/K239R/R31K (residues 31 shows membrane- and temperature-induced structural transition, meaning that the residues are exposed to the bilayer interior, labeled with succinimidyl 6-(N-(7-nitrobenz-2-oxa-1,3-diazol-4-yl)amino)hexanoate) [Mayerhofer 2009]; V76M/Y80A (inactive) [O'Hara 2013]
Subunits in Ricinus communis: dimer (heterodimer formed by a catalytic subunit A, the A-chain, and a carbohydrate binding subunit B, the B-chain) [Wang 2006a]; dimer (heterodimer formed by a catalytic subunit A, RTA, and a carbohydrate binding subunit B, RTB) [Amukele 2004, Amukele 2005, Sestili 2005, Zhang 2005]; dimer (heterodimer formed by a catalytic subunit A and a carbohydrate binding subunit B) [Roday 2004, Wang 2006b]; dimer ((alphabeta) structure) [Yamasaki 2004]; dimer (heterodimer, subunits A and B, RTA and RTB, are derived from a single precursor protein, structure comparison and analysis) [Hartley 2004]; dimer (heterodimer formed by a catalytic subunit A, RTA and a carbohydrate binding subunit B, RTB) [Marsden 2004a]; dimer (subunit A and subunit B connected by a disulfide bridge) [Stirpe 2004]; the heterodimeric enzyme consists of the catalytic ricin A chain, RTA, and the cabohydrate-binding B chain, RTB [Marsden 2004b]; comparison of binding properties of ricin B chain toward different mono- and disaccharide ligands, calculation of free energies of binding and analysis of epimeric specificity of the protein [Ganguly 2006]; x * 62925, MALDI-TOF [Tang 2006]; ricin interacts with the ER degradation enhancing alpha-mannosidase I-like protein EDEM responsible for redirecting aberrant proteins for ER-associated protein degradation and with Sec61alpha, and both kifunensin and puromycin enhance these interactions. Overexpression of EDEM strongly protects against ricin. In presence of kifunensin, EDEM promotes retranslocation of ricin from the ER to the cytosol [Slominska-Wojewodzka 2006]; x * 29000, A chain, + x * 28000, B chain, SDS-PAGE [Chakravartula 2008]; analysis of amino acid composition of A and B chain. The total helical content of ricin is 53.6% [Chakravartula 2008]; x * 36000 [Giansanti 2010]; x * 32000, SDS-PAGE [May 2012]; x * 62912, MALDI-TOF mass spectrometry [Schieltz 2015]
Molecular weight in Ricinus communis: 62925 Da (x * 62925, MALDI-TOF) [Tang 2006]; 28000 Da (x * 29000, A chain, + x * 28000, B chain, SDS-PAGE) [Chakravartula 2008]; 29000 Da (x * 29000, A chain, + x * 28000, B chain, SDS-PAGE) [Chakravartula 2008]; 31200 Da (C-terminal His-tag version) [Li 2009a]; 31600 Da (N-terminal His-tag version) [Li 2009a]; 36000 Da (x * 36000) [Giansanti 2010]; 32000 Da (x * 32000, SDS-PAGE) [May 2012]; 62912 Da (x * 62912, MALDI-TOF mass spectrometry) [Schieltz 2015]

References:
[Endo 1988a] Endo, Y.; Tsurugi, K. The RNA N-glycosidase activity of ricin A-chain. The characteristics of the enzymatic activity of ricin A-chain with ribosomes and with rRNA (1988), J. Biol. Chem., 263, 8735-8739.
[Endo 1988b] Endo, Y.; Tsurugi, K. The RNA N-glycosidase activity of ricin A-chain (1988), Nucleic Acids Symp. Ser., 19, 139-142.
[Zhang 2001] Zhang, A.H.; Tang, S.; Liu, W.y. Substrate-structure dependence of ribotoxins on cleaving RNA in C. camphora ribosome (2001), J. Nat. Toxins, 10, 119-125.
[Honjo 2002] Honjo, E.; Watanabe, K.; Tsukamoto, T. Real-time kinetic analyses of the interaction of ricin toxin A-chain with ribosomes prove a conformational change involved in complex formation (2002), J. Biochem., 131, 267-275.
[Wang 2006a] Wang, B.Z.; Zou, W.G.; Liu, W.Y.; Liu, X.Y. The lower cytotoxicity of cinnamomin (a type II RIP) is due to its B-chain (2006), Arch. Biochem. Biophys., 451, 91-96.
[Amukele 2004] Amukele, T.K.; Schramm, V.L. Ricin A-chain substrate specificity in RNA, DNA, and hybrid stem-loop structures (2004), Biochemistry, 43, 4913-4922.
[Roday 2004] Roday, S.; Amukele, T.; Evans, G.B.; Tyler, P.C.; Furneaux, R.H.; Schramm, V.L. Inhibition of ricin A-chain with pyrrolidine mimics of the oxacarbenium ion transition state (2004), Biochemistry, 43, 4923-4933.
[Amukele 2005] Amukele, T.K.; Roday, S.; Schramm, V.L. Ricin A-chain activity on stem-loop and unstructured DNA substrates (2005), Biochemistry, 44, 4416-4425.
[Yamasaki 2004] Yamasaki, C.; Nishikawa, K.; Zeng, X.T.; Katayama, Y.; Natori, Y.; Komatsu, N.; Oda, T. Induction of cytokines by toxins that have an identical RNA N-glycosidase activity: Shiga toxin, ricin, and modeccin (2004), Biochim. Biophys. Acta, 1671, 44-50.
[Hartley 2004] Hartley, M.R.; Lord, J.M. Cytotoxic ribosome-inactivating lectins from plants (2004), Biochim. Biophys. Acta, 1701, 1-14.
[Sestili 2005] Sestili, P.; Alfieri, R.; Carnicelli, D.; Martinelli, C.; Barbieri, L.; Stirpe, F.; Bonelli, M.; Petronini, P.G.; Brigotti, M. Shiga toxin 1 and ricin inhibit the repair of H2O2-induced DNA single strand breaks in cultured mammalian cells (2005), DNA Repair, 4, 271-277.
[Marsden 2004a] Marsden, C.J.; Fueloep, V.; Day, P.J.; Lord, J.M. The effect of mutations surrounding and within the active site on the catalytic activity of ricin A chain (2004), Eur. J. Biochem., 271, 153-162.
[Zhang 2005] Zhang, C.; Medina-Bolivar, F.; Buswell, S.; Cramer, C.L. Purification and stabilization of ricin B from tobacco hairy root culture medium by aqueous two-phase extraction (2005), J. Biotechnol., 117, 39-48.
[Wang 2006b] Wang, S.; Feng, J.; Guo, J.; Guo, L.; Li, Y.; Sun, Y.; Qin, W.; Hu, M.; Han, G.; Shen, B. A novel designed single domain antibody on 3-D-structure of ricin A chain remarkably blocked ricin-induced cytotoxicity (2006), Mol. Immunol., 43, 1912-1919.
[Stirpe 2004] Stirpe, F. Ribosome-inactivating proteins (2004), Toxicon, 44, 371-383.
[Marsden 2004b] Marsden, C.J.; Knight, S.; Smith, D.C.; Day, P.J.; Roberts, L.M.; Phillips, G.J.; Lord, J.M. Insertional mutagenesis of ricin A chain: a novel route to an anti-ricin vaccine (2004), Vaccine, 22, 2800-2805.
[Keener 2006] Keener, W.K.; Rivera, V.R.; Young, C.C.; Poli, M.A. An activity-dependent assay for ricin and related RNA N-glycosidases based on electrochemiluminescence (2006), Anal. Biochem., 357, 200-207.
[Roday 2007] Roday, S.; Saen-oon, S.; Schramm, V.L. Vinyldeoxyadenosine in a sarcin-ricin RNA loop and its binding to ricin toxin A-chain (2007), Biochemistry, 46, 6169-6182.
[Ganguly 2006] Ganguly, D.; Mukhopadhyay, C. Binding diversity of the two binding sites of ricin B lectin (2006), Biopolymers, 83, 83-94.
[Ganguly 2007] Ganguly, D.; Mukhopadhyay, C. Extended binding site of ricin B lectin for oligosaccharide recognition (2007), Biopolymers, 86, 311-320.
[Wang 2007b] Wang, Y.; Guo, L.; Zhao, K.; Chen, J.; Feng, J.; Sun, Y.; Li, Y.; Shen, B. Novel chimeric anti-ricin antibody C4C13 with neutralizing activity against ricin toxicity (2007), Biotechnol. Lett., 29, 1811-1816.
[Jandhyala 2008] Jandhyala, D.M.; Ahluwalia, A.; Obrig, T.; Thorpe, C.M. ZAK: a MAP3Kinase that transduces Shiga toxin and ricin induced proinflammatory cytokine expression (2008), Cell. Microbiol., 10, 1468-1477.
[Tang 2006] Tang, J.; Xie, J.; Shao, N.; Yan, Y. The DNA aptamers that specifically recognize ricin toxin are selected by two in vitro selection methods (2006), Electrophoresis, 27, 1303-1311.
[Li 2007] Li, X.P.; Baricevic, M.; Saidasan, H.; Tumer, N.E. Ribosome depurination is not sufficient for ricin-mediated cell death in Saccharomyces cerevisiae (2007), Infect. Immun., 75, 417-428.
[Sturm 2007] Sturm, M.B.; Roday, S.; Schramm, V.L. Circular DNA and DNA/RNA hybrid molecules as scaffolds for ricin inhibitor design (2007), J. Am. Chem. Soc., 129, 5544-5550.
[Dawson 2006] Dawson, R.M.; Alderton, M.R.; Wells, D.; Hartley, P.G. Monovalent and polyvalent carbohydrate inhibitors of ricin binding to a model of the cell-surface receptor (2006), J. Appl. Toxicol., 26, 247-252.
[Jolliffe 2006] Jolliffe, N.A.; Di Cola, A.; Marsden, C.J.; Lord, J.M.; Ceriotti, A.; Frigerio, L.; Roberts, L.M. The N-terminal ricin propeptide influences the fate of ricin A-chain in tobacco protoplasts (2006), J. Biol. Chem., 281, 23377-23385.
[Parikh 2008] Parikh, B.A.; Tortora, A.; Li, X.P.; Tumer, N.E. Ricin inhibits activation of the unfolded protein response by preventing splicing of the HAC1 mRNA (2008), J. Biol. Chem., 283, 6145-6153.
[Slominska-Wojewodzka 2006] Slominska-Wojewodzka, M.; Gregers, T.F.; Waelchli, S.; Sandvig, K. EDEM is involved in retrotranslocation of ricin from the endoplasmic reticulum to the cytosol (2006), Mol. Biol. Cell, 17, 1664-1675.
[Chakravartula 2008] Chakravartula, S.V.; Guttarla, N. Amino acids of ricin and its polypeptides (2008), Nat. Prod. Res., 22, 258-263.
[Vitetta 2006] Vitetta, E.S.; Smallshaw, J.E.; Coleman, E.; Jafri, H.; Foster, C.; Munford, R.; Schindler, J. A pilot clinical trial of a recombinant ricin vaccine in normal humans (2006), Proc. Natl. Acad. Sci. USA, 103, 2268-2273.
[Korennykh 2007] Korennykh, A.V.; Correll, C.C.; Piccirilli, J.A. Evidence for the importance of electrostatics in the function of two distinct families of ribosome inactivating toxins (2007), RNA, 13, 1391-1396.
[Li 2009a] Li, X.P.; Chiou, J.C.; Remacha, M.; Ballesta, J.P.; Tumer, N.E. A Two-Step Binding Model Proposed for the Electrostatic Interactions of Ricin A Chain with Ribosomes (2009), Biochemistry, 48, 3853-3863.
[Chiou 2008] Chiou, J.C.; Li, X.P.; Remacha, M.; Ballesta, J.P.; Tumer, N.E. The ribosomal stalk is required for ribosome binding, depurination of the rRNA and cytotoxicity of ricin A chain in Saccharomyces cerevisiae (2008), Mol. Microbiol., 70, 1441-1452.
[Keener 2008] Keener, W.; Rivera, V.R.; Cho, C.Y.; Hale, M.L.; Garber, E.A.E; Poli, M.A. Identifitcation of the RNA N-glycosidase activity of ricin in castor bean extracts by an electrochemiluminescence-based assay (2008), Anal. Biochem., 378, 87-89.
[Bai 2009] Bai, Y.; Monzingo, A.F.; Robertus, J.D. The X-ray structure of ricin A chain with a novel inhibitor (2009), Arch. Biochem. Biophys., 483, 23-28.
[Mayerhofer 2009] Mayerhofer, P.U.; Cook, J.P.; Wahlman, J.; Pinheiro, T.T.; Moore, K.A.; Lord, J.M.; Johnson, A.E.; Roberts, L.M. Ricin A chain insertion into endoplasmic reticulum membranes is triggered by a temperature increase to 37 {degrees}C (2009), J. Biol. Chem., 284, 10232-10242.
[Melchior 2010] Melchior, W.B.; Tolleson, W.H. A functional quantitative polymerase chain reaction assay for ricin, Shiga toxin, and related ribosome-inactivating proteins (2010), Anal. Biochem., 396, 204-211.
[Sturm 2009a] Sturm, M.B.; Schramm, V.L. Detecting ricin: sensitive luminescent assay for ricin A-chain ribosome depurination kinetics (2009), Anal. Chem., 81, 2847-2853.
[Tan 2009] Tan, Q.; Dong, D.; Yin, X.; Sun, J.; Ren, H.; Li, R. Comparative analysis of depurination catalyzed by ricin A-chain on synthetic 32mer and 25mer oligoribonucleotides mimicking the sarcin/ricin domain of the rat 28S rRNA and E. coli 23S rRNA (2009), J. Biotechnol., 139, 156-162.
[Ho 2009] Ho, M.C.; Sturm, M.B.; Almo, S.C.; Schramm, V.L. Transition state analogues in structures of ricin and saporin ribosome-inactivating proteins (2009), Proc. Natl. Acad. Sci. USA, 106, 20276-20281.
[Wahome 2010] Wahome, P.G.; Bai, Y.; Neal, L.M.; Robertus, J.D.; Mantis, N.J. Identification of small-molecule inhibitors of ricin and shiga toxin using a cell-based high-throughput screen (2010), Toxicon, 56, 313-323.
[Arfilli 2010] Arfilli, V.; Carnicelli, D.; Rocchi, L.; Ricci, F.; Pagliaro, P.; Tazzari, P.L.; Brigotti, M. Shiga toxin 1 and ricin A chain bind to human polymorphonuclear leucocytes through a common receptor (2010), Biochem. J., 432, 173-180.
[Horrix 2011] Horrix, C.; Raviv, Z.; Flescher, E.; Voss, C.; Berger, M. Plant ribosome-inactivating proteins type II induce the unfolded protein response in human cancer cells (2011), Cell. Mol. Life Sci., 68, 1269-1281.
[Giansanti 2010] Giansanti, F.; Di Leandro, L.; Koutris, I.; Cialfi, A.; Benedetti, E.; Laurenti, G.; Pitari, G.; Ippoliti, R. Ricin and saporin: Plant enzymes for the research and the clinics (2010), Curr. Chem. Biol., 4, 99-107.
[Pruet 2011] Pruet, J.M.; Jasheway, K.R.; Manzano, L.A.; Bai, Y.; Anslyn, E.V.; Robertus, J.D. 7-Substituted pterins provide a new direction for ricin A chain inhibitors (2011), Eur. J. Med. Chem., 46, 3608-3615.
[Dai 2011] Dai, J.; Zhao, L.; Yang, H.; Guo, H.; Fan, K.; Wang, H.; Qian, W.; Zhang, D.; Li, B.; Wang, H.; Guo, Y. Identification of a novel functional domain of ricin responsible for its potent toxicity (2011), J. Biol. Chem., 286, 12166-12171.
[Au 2014] Au, K.Y.; Wang, R.R.; Wong, Y.T.; Wong, K.B.; Zheng, Y.T.; Shaw, P.C. Engineering a switch-on peptide to ricin A chain for increasing its specificity towards HIV-infected cells (2014), Biochim. Biophys. Acta, 1840, 958-963.
[O'Hara 2013] O'Hara, J.M.; Brey, R.N.; Mantis, N.J. Comparative efficacy of two leading candidate ricin toxin a subunit vaccines in mice (2013), Clin. Vaccine Immunol., 20, 789-794.
[May 2012] May, K.L.; Li, X.P.; Martinez-Azorin, F.; Ballesta, J.P.; Grela, P.; Tchorzewski, M.; Tumer, N.E. The P1/P2 proteins of the human ribosomal stalk are required for ribosome binding and depurination by ricin in human cells (2012), FEBS J., 279, 3925-3936.
[Rasooly 2012] Rasooly, R.; He, X.; Friedman, M. Milk inhibits the biological activity of ricin (2012), J. Biol. Chem., 287, 27924-27929.
[Schieltz 2015] Schieltz, D.M.; McWilliams, L.G.; Kuklenyik, Z.; Prezioso, S.M.; Carter, A.J.; Williamson, Y.M.; McGrath, S.C.; Morse, S.A.; Barr, J.R. Quantification of ricin, RCA and comparison of enzymatic activity in 18 Ricinus communis cultivars by isotope dilution mass spectrometry (2015), Toxicon, 95, 72-83.
[Barbier 2012] Barbier, J.; Bouclier, C.; Johannes, L.; Gillet, D. Inhibitors of the cellular trafficking of ricin (2012), Toxins, 4, 15-27.